Pathway figure: Selective Autophagy degrades cell cycle proteins
Paper: Selective Autophagy Regulates Cell Cycle in Cancer Therapy. Kai Zheng, et al. Theranostics. 2019;9(1):104-125. PMC6332805, Figure 3
Possible Homo sapiens genes, matched automatically to the figure's text: CDK1, CCND1, HDAC6, CHEK1, RND3, RAD51, STUB1, VHL, CDK2

Caption: Selective Autophagy degrades cell cycle proteins. (A) Selective autophagy, cooperated with UPS, acts as an on-off switch of cell cycle progression via controlling the stability of several cell cycle regulators. Selective macroautophagy receptor p62 selectively recognizes CDK1, cyclin D1 and p27 (not shown), recruits them into autophagosome through its interaction with LC3. In contrast, CHK1 and RND3 are degraded via CMA pathway. Green ovals denote ubiquitin ligases. (B) Hif-1α undergoes lysosomal degradation through its interaction with HSC70, LAMP2 and STUB1. p62-mediated recognition also promotes Hif-1α degradation in selective macroautophagy. (C) Cell cycle-related degradation of Hif-1α. Hypoxia prevents the VHL-mediated proteasomal degradation of Hif-1α, resulting elevated levels of Hif-1α and subsequent cell cycle arrest at G1/S phase. CDK2 physically interacts with Hif-1α and promotes its degradation whereas CDK1 protects HIF-1α from lysosomal degradation through unclarified mechanism.
